6-O-(beta-D-xylopyranosyl)-beta-D-glucopyranoside 6-O-(beta-D-xylosyl)-beta-D-glucohydrolase
KEGG reaction R05788

Equation
6-O-(beta-D-Xylopyranosyl)-beta-D-glucopyranoside + H2O <=> 6-O-(beta-D-Xylopyranosyl)-beta-D-glucopyranose + Alcohol

Compounds
  H2O (C00001, H2O)
  Alcohol (C00069, HOR)
  6-O-(beta-D-Xylopyranosyl)-beta-D-glucopyranoside (C11531, C11H19O10R)
  6-O-(beta-D-Xylopyranosyl)-beta-D-glucopyranose (C11535, C11H20O10)

Substrate-product pairs
  Alcohol / 6-O-(beta-D-Xylopyranosyl)-beta-D-glucopyranoside (RC00529)
  6-O-(beta-D-Xylopyranosyl)-beta-D-glucopyranoside / 6-O-(beta-D-Xylopyranosyl)-beta-D-glucopyranose (RC00530)

Enzymes
  beta-primeverosidase (EC 3.2.1.149)

Cross-references
  RHEA: 24483
